MNXR191642: ferruginol synthase

Reaction: reduced [NADPH--hemoprotein reductase] (MNXM1090405) + abieta-8,11,13-triene (MNXM11312) + O2 (MNXM735438) = oxidized [NADPH--hemoprotein reductase] (MNXM1090406) + ferruginol (MNXM53319) + H2O (WATER)
Not balanced or not checked.
EC numbers: 1.14.14.175 (ferruginol synthase)

The same reaction in each source database:
- Rhea 48080: abieta-8,11,13-triene + reduced [NADPH--hemoprotein reductase] + O2 = ferruginol + oxidized [NADPH--hemoprotein reductase] + H2O + H(+)
